Organism: Methylorubrum populi (strain ATCC BAA-705 / NCIMB 13946 / BJ001) (Methylobacterium populi)

Sub-pathway: malonyl-CoA from acetyl-CoA
Step 1 of 1: Acetyl-coenzyme A carboxylase carboxyl transferase subunit beta, gene accD (Mpop_4959), UniProt B1ZLY6, EC 2.1.3.15
  N(6)-carboxybiotinyl-L-lysyl-[protein] + acetyl-CoA = N(6)-biotinyl-L-lysyl-[protein] + malonyl-CoA [RHEA:54728]
  Location: Cytoplasm
  Function: Component of the acetyl coenzyme A carboxylase (ACC) complex. Biotin carboxylase (BC) catalyzes the carboxylation of biotin on its carrier protein (BCCP) and then the CO(2) group is transferred by the transcarboxylase to acetyl-CoA to form malonyl-CoA.
  Evidence for the pathway: by sequence model

Pathway: malonyl-CoA biosynthesis (lipid metabolism) in Methylorubrum populi (strain ATCC BAA-705 / NCIMB 13946 / BJ001) (Methylobacterium populi).
